FCRL3
Organism: Homo sapiens
Identifier: Q96P31
Protein name: Fc receptor-like protein 3

Regulation collected from pathway and interaction resources:
SRC (Proto-oncogene tyrosine-protein kinase Src) activates FCRL3 [PhosphoSite, SIGNOR, iPTMnet; PMID 12051764]
ZAP70 (Tyrosine-protein kinase ZAP-70) acts on FCRL3 [HPRD, NetPath, PhosphoPoint; PMID 12051764]
FOXP3 (Forkhead box protein P3) regulates transcription of FCRL3 [HTRIdb; PMID 20554955]
Phosphorylation at Tyr650 by SRC [PhosphoSite, SIGNOR; PMID 12051764]
Phosphorylation at Tyr662 by SRC [PhosphoSite, SIGNOR; PMID 12051764]
Phosphorylation at Tyr692 by SRC [PhosphoSite, SIGNOR; PMID 12051764]
Phosphorylation at Tyr722 by SRC [PhosphoSite, SIGNOR; PMID 12051764]

Intercellular roles and location: cell surface, extracellular, intracellular, plasma membrane, plasma membrane transmembrane, receptor, transmembrane, transmembrane predicted
NetPath pathways: T Cell Receptor (TCR)